HOXA10 (homeobox A10)
Homo sapiens, HTRIdb

Content: experimentally verified transcription factor binding to human genes, grouped by technique and paper

Electrophoretic Mobility Shift Assay, PMID 16580301 (1):
- HOXA10 (homeobox A10)
